MNXR199406: reaction in the MetaNetX namespace

Reaction: D-alanine (MNXM1105731) + Und-PP-[beta-D-GlcNAc-(1->4)]-MurNAc-L-Ala-gamma-D-iGln-L-Lys (MNXM1559539) = Und-PP-beta-D-GlcNAc-(1->4)-MurNAc-L-Ala-gamma-D-iGln-L-Lys-D-Ala (MNXM12372) + H2O (WATER)
Mass and charge balanced.
EC numbers: 3.4

The same reaction in each source database:
- MetaCyc RXN-22583: Und-PP-beta-D-GlcNAc-(1->4)-MurNAc-L-Ala-gamma-D-iGln-L-Lys-D-Ala + H2O => Und-PP-[beta-D-GlcNAc-(1->4)]-MurNAc-L-Ala-gamma-D-iGln-L-Lys + D-alanine
